Key Considerations for the Development of Safe and Effective SARS‐CoV‐2 Subunit Vaccine: A Peptide‐Based Vaccine Alternative
Key Considerations for the Development of Safe and Effective SARS‐CoV‐2 Subunit Vaccine: A Peptide‐Based Vaccine Alternative. Ahmed O. Shalash, et al. Adv Sci (Weinh). 2021 Aug;8(16):2100985. PMC8373118, F4

Schematic representation depicting IFN‐I production and signaling pathways. Pathways are depicted using black arrows between involved cofactors, adaptors, signal proteins and enzymes. Two pathways are involved in IFN‐I production: A) TLR‐TRAF3, and B) RIG‐1/MDA5‐MAVS, which are blocked by structural and nonstructural SARS‐1 proteins (blue lines and red x marks). C) A signaling pathway for IFN‐I production: IFNARs‐STAT1/2, which is blocked by nonstructural proteins ORF‐3a, ORF‐6, and NSP‐1. Simultaneously, inflammatory cytokine production pathways are stimulated through the TLR‐MAPK pathway (blue arrows) driving the translocation of NF‐κB or AP‐1 via S‐protein, N‐protein, and ORF‐3b.

Possible Homo sapiens genes, matched automatically to the figure's text: MAVS, IRF3, IRF7, TRAF3, MYD88
